Crip3 (MGI:MGI:2152434)
Organism: Mus musculus
Type: Gene Ontology causal activity model

Annotated activities:
- Crip3 acts causally upstream of or within T cell proliferation [mutant phenotype: PMID 11713292]
- Crip3 has no recorded molecular function [no data found: GO_REF:0000015]
Other statements:
- Crip3 (located in cytoplasm) [direct assay: PMID 11713292]
- Crip3 (located in not nucleus) [direct assay: PMID 11713292]